KCNJ3 (Homo sapiens): relations recorded in Comparative Toxicogenomics Database
Gene-to-gene relations here were derived automatically, often by joining two papers through a shared chemical. They need not mean that one gene acts on the other.

KCNJ3 has its expression controlled by NOG [PMID 27188386].
KCNJ3 has its state changed by GRM8.
KCNJ3 is affected by 17alpha-ethynylestradiol [PMID 18936297]; 17beta-estradiol [PMID 31614463]; Arsenic Trioxide [PMID 26705709]; Atropine [PMID 18171729]; Manganese [PMID 17175027]; O-methyleugenol [PMID 32234424]; Tropicamide [PMID 18171729]; aflatoxin B1 [PMID 27153756, 30157460]; all-trans-retinoic acid [PMID 30416051]; aristolochic acid A [PMID 33212167]; belinostat [PMID 27188386]; benzo[a]pyrene [PMID 20127859, 22228805, 22316170, 27901495, 32234424]; carbachol [PMID 18171729]; dioxygen [PMID 24236059]; dorsomorphin [PMID 27188386]; doxorubicin [PMID 29803840]; entinostat [PMID 27188386]; manganese(II) chloride [PMID 17175027]; p-chloromercuribenzoic acid [PMID 27188386]; panobinostat [PMID 27188386]; phenylmercury acetate [PMID 27188386]; propranolol [PMID 15603589]; scopolamine [PMID 18171729]; sodium arsenite [PMID 28589171]; sunitinib [PMID 31533062].
KCNJ3 is affected by triclosan [PMID 30510588].
KCNJ3 is in a complex with GRM4; KCNJ6.